Complex: CDS1-MUS81 complex
Species: Homo sapiens
Database: CORUM
Functions: DNA repair; DNA recombination
Cell line: HeLa cells
Purification: affinity chromatography technology
Reference: PMID 11741546

Subunits (2):
- CDS1 (CDP-diacylglycerol synthase 1): Phosphatidate cytidylyltransferase 1
- MUS81 (MUS81 structure-specific endonuclease subunit): Crossover junction endonuclease MUS81
